ST13P5 (Homo sapiens): relations recorded in Comparative Toxicogenomics Database

ST13P5 is affected by 2,2',4,4'-Tetrabromodiphenyl ether [PMID 31675489]; 2,4,6-tribromophenol [PMID 31675489]; 2,4-dibromophenyl 2,4,6-tribromophenyl ether [PMID 31675489]; 3,3',5,5'-tetrabromobisphenol A [PMID 31675489]; decabromodiphenyl ether [PMID 31675489]; methylparaben [PMID 31745603].